MNXR171940: reaction in the MetaNetX namespace

Reaction: ethanolamine + docosanoate = N-docosanoyl-ethanolamine + H2O
Mass and charge balanced.

The same reaction in each source database:
- Rhea 63128: N-docosanoyl-ethanolamine + H2O = docosanoate + ethanolamine
